Organism: Homo sapiens
Source: DisGeNet, disease

Members (3):
- FLCN, SETD2, VHL

Category: NONPAPILLARY RENAL CARCINOMA 1 LOCUS